Candidate Homo sapiens genes, from OCR of the figure and alias matching: ATF4, PDK4, TRIB3, EPO

Caption: The oxygen sensing HIF prolyl hydroxylases modulate transcriptional and metabolic adaptive responses. Preconditioning by HIF PHD inhibition can drive pro-survival HIF-1α or HIF-2α-dependent gene expression. Alternatively, HIF PHD inhibition can suppress pro-death gene expression and protect the brain via its ability to inhibit ATF4-dependent transcription. Finally, in muscle, HIF PHDs regulate circulating α-ketoglutarate, and this leads to increases in the hepatic production of kynurenic acid, which is an NMDA antagonist and protects against ischemic injury.
Paper: The interferon response as a common final pathway for many preconditioning stimuli: unexpected crosstalk between hypoxic adaptation and antiviral defense. Saravanan S. Karuppagounder, et al. Cond Med. 2018 Apr;1(4):143-150. PMC6126377, F1
Pathway figure: Oxygen sensing HIF prolyl hydroxylases modulate transcriptional and metabolic adaptive responses
